A biosynthetic gene cluster
Organism: Pseudomonas fluorescens SBW25 (NCBI taxon 216595)
Biosynthetic class: NRPS, Type I
Locus: AM181176.4, positions 2788013-2831449
Annotation: completeness unknown, quality questionable.

Genes, in cluster order
PFLU_2548 (CAY48784.1; 286 aa, - strand): conserved hypothetical protein. predicted role: biosynthetic; domains PvdO
PFLU_2549 (CAY48785.1; 423 aa, - strand): putative aminotransferase. predicted role: biosynthetic, additional; domain order Aminotran_5
PFLU_2550 (CAY48786.1; 449 aa, - strand): putative dipeptidase
PFLU_2551 (CAY48787.1; 541 aa, + strand): conserved hypothetical protein. predicted role: biosynthetic; domains PvdP
viscB (PFLU_2552, CAY48788.1; 4294 aa, + strand): putative non-ribosomal peptide synthetase. predicted role: biosynthetic; domain order Condensation_Dual - AMP-binding - PCP - Condensation_Dual - AMP-binding - PCP - Condensation_Dual - AMP-binding - PCP - Condensation_Dual - AMP-binding - PCP
viscC (PFLU_2553, CAY48789.1; 3773 aa, + strand): putative non-ribosomal peptide synthetase. predicted role: biosynthetic; domain order Condensation_Dual - AMP-binding - PCP - Condensation_LCL - AMP-binding - PCP - Condensation_Dual - AMP-binding - PCP - Thioesterase
PFLU_2555 (CAY48790.1; 383 aa, + strand): putative drug-efflux protein. predicted role: transport
PFLU_2556 (CAY48791.1; 652 aa, + strand): macrolide-specific ABC-type efflux carrier. predicted role: transport
PFLU_2557 (CAY48792.1; 224 aa, - strand): putative LuxR-family regulatory protein
PFLU_2558 (CAY48793.1; 411 aa, - strand): methionine gamma-lyase. predicted role: biosynthetic, additional; domain order Aminotran_1_2; EC 4.4.1.11
PFLU_2559 (CAY48794.1; 156 aa, + strand): AsnC family regulatory protein. predicted role: regulatory
PFLU_2561 (CAY48795.1; 145 aa, + strand): conserved hypothetical protein. predicted role: biosynthetic, additional
PFLU_2562 (CAY48796.1; 720 aa, - strand): putative ferric siderophore receptor. predicted role: transport
PFLU_2563 (CAY48797.1; 310 aa, - strand): putative AraC-type regulatory protein
PFLU_2564 (CAY48798.1; 362 aa, + strand): putrescine ABC transporter, substrate-binding protein
PFLU_2565 (CAY48799.1; 431 aa, + strand): putative oxidoreductase. predicted role: biosynthetic, additional; domains DAO

Assembly line
Modules named Unk have no recorded position, so they may be out of order or listed twice.
Module Unk01 on viscB (NRPS type1): adenylation selecting threonine [Structure-based inference; Sequence-based prediction]
Module Unk02 on viscB (NRPS type1): adenylation selecting valine [Structure-based inference; Sequence-based prediction]
Module Unk03 on viscB (NRPS type1): adenylation selecting leucine [Structure-based inference; Sequence-based prediction]
Module Unk04 on viscB (NRPS type1): adenylation selecting serine [Structure-based inference; Sequence-based prediction]
Module Unk05 on viscC (NRPS type1): adenylation selecting leucine [Structure-based inference; Sequence-based prediction]
Module Unk06 on viscC (NRPS type1): adenylation selecting serine [Structure-based inference; Sequence-based prediction]
Module Unk07 on viscC (NRPS type1): adenylation selecting isoleucine [Structure-based inference; Sequence-based prediction]

References: PMID 11358168

This cluster makes viscosin (MIBiG BGC0001312).

Compounds
viscosin: C54H95N9O16, 1125.6897 Da; SMILES CCCCCCCC(O)CC(=O)N[C@@H](CC(C)C)C(=O)N[C@H](CCC(O)=O)C(=O)N[C@@H]1C(C)OC(=O)[C@@H](NC(=O)[C@@H](CO)NC(=O)[C@H](CC(C)C)NC(=O)[C@@H](CO)NC(=O)[C@H](CC(C)C)NC(=O)[C@H](NC1=O)C(C)C)[C@@H](C)CC; bioactivity: surfactant; database ids npatlas:NPA06108, pubchem:72937